EC 2.7.1.8: glucosamine kinase (BRENDA)
Reaction: ATP + D-glucosamine = ADP + D-glucosamine 6-phosphate
Class: Transferases > Transferring phosphorus-containing groups > Phosphotransferases with an alcohol group as acceptor
Synonyms: aminodeoxyglucose kinase, ATP:2-amino-2-deoxy-D-glucose-6-phosphotransferase, kinase (phosphorylating), glucosamine, kinase, glucosamine (phosphorylating)
KEGG pathways: Amino sugar and nucleotide sugar metabolism
MetaCyc pathways: chitin derivatives degradation

Protein:
- Bos taurus, Vibrio cholerae serotype O1, Schistosoma mansoni [Trujillo 1971, Park 2002, Bueding 1954]
- MSMEI_5186 (I7FJX8); Mycolicibacterium smegmatis, Mycolicibacterium smegmatis ATCC 700084 [Manso 2019]
- SAMN05414137_114149 (A0A1H7TQR5); Streptacidiphilus jiangxiensis, Streptacidiphilus jiangxiensis DSM 45096 [Manso 2019]

Substrates and products:
- ATP + D-glucosamine -> ADP + D-glucosamine 6-phosphate; Bos taurus [Trujillo 1971]
- ATP + D-glucosamine -> ADP + D-glucosamine 6-phosphate (enzyme is specific for D-glucosamine); Vibrio cholerae serotype O1 [Park 2002]
- ATP + D-glucosamine -> ADP + D-glucosamine 6-phosphate (strong preference for using D-glucosamine over glucose); Streptacidiphilus jiangxiensis, Mycolicibacterium smegmatis, Mycolicibacterium smegmatis ATCC 700084, Streptacidiphilus jiangxiensis DSM 45096 [Manso 2019]
- ATP + D-glucose -> ADP + D-glucose 6-phosphate (strong preference for using D-glucosamine over glucose); Streptacidiphilus jiangxiensis, Mycolicibacterium smegmatis, Mycolicibacterium smegmatis ATCC 700084, Streptacidiphilus jiangxiensis DSM 45096 [Manso 2019]
- GTP + D-glucosamine -> GDP + D-glucosamine 6-phosphate (10% of the activity with ATP); Vibrio cholerae serotype O1 [Park 2002]

Metals and ions:
- Mg2+ (Km: 1.98 mM); Vibrio cholerae serotype O1 [Park 2002]

Inhibitors (-):
- D-glucosamine 6-phosphate (0.004 M, 56% inhibition); Schistosoma mansoni [Bueding 1954]

KM:
- 0.48 mM for D-glucosamine (pH 7.0, 25°C); Vibrio cholerae serotype O1 [Park 2002]
- 1.96 mM for ATP (pH 7.0, 25°C); Vibrio cholerae serotype O1 [Park 2002]
- 14 mM for D-glucosamine (pH and temperature not specified in the publication); Mycolicibacterium smegmatis [Manso 2019]
- 8 mM for D-glucosamine (pH and temperature not specified in the publication); Streptacidiphilus jiangxiensis [Manso 2019]

Specific activity:
- 92.5 µmol/min/mg; Vibrio cholerae serotype O1 [Park 2002]

Localisation:
- particle-bound; Bos taurus [Trujillo 1971]

Source tissue:
- thyroid gland; Bos taurus [Trujillo 1971]

Subunits:
- x * 30000, SDS-PAGE; Vibrio cholerae serotype O1 [Park 2002]
- x * 31600, calculation from nucleotide sequence; Vibrio cholerae serotype O1 [Park 2002]

Molecular weight:
- 30000 Da (x * 30000, SDS-PAGE); Vibrio cholerae serotype O1 [Park 2002]
- 31600 Da (x * 31600, calculation from nucleotide sequence); Vibrio cholerae serotype O1 [Park 2002]

pH optimum:
- 7.1 (assay at); Schistosoma mansoni [Bueding 1954]
- 7.5-8.5; Vibrio cholerae serotype O1 [Park 2002]

Temperature optimum:
- 37 °C (assay at); Schistosoma mansoni [Bueding 1954]
- 40-42 °C; Vibrio cholerae serotype O1 [Park 2002]

Thermal stability:
- 37 °C (30 min, retains at least 91% of its activity); Vibrio cholerae serotype O1 [Park 2002]
- 4-30 °C (30 min, stable); Vibrio cholerae serotype O1 [Park 2002]
- 65 °C (30 min, complete loss of activity); Vibrio cholerae serotype O1 [Park 2002]

Cloning:
- expressed in Escherichia coli strain BL21(DE3); Streptacidiphilus jiangxiensis, Mycolicibacterium smegmatis [Manso 2019]

Purification:
- recombinant enzyme; Vibrio cholerae serotype O1 [Park 2002]

Names used:
- GlcN kinase; Streptacidiphilus jiangxiensis, Mycolicibacterium smegmatis [Manso 2019]

References:
[Trujillo 1971] Trujillo, J.L.; Horng, W.J.; Gan, J.C. Glycoprotein biosynthesis. IV. Activities of enzymes involved in glucosamine metabolism in the bovine thyroid gland (1971), Biochim. Biophys. Acta, 252, 443-453.
[Park 2002] Park, J.K.; Wang, L.X.; Roseman, S. Isolation of a glucosamine-specific kinase, a unique enzyme of Vibrio cholerae (2002), J. Biol. Chem., 277, 15573-15578.
[Bueding 1954] Bueding, E.; Ruppender, H.; Mackinnon, J. Glucosamine kinase of Schistosoma mansonii (1954), Proc. Natl. Acad. Sci. USA, 40, 773-777.
[Manso 2019] Manso, J.A.; Nunes-Costa, D.; Macedo-Ribeiro, S.; Empadinhas, N.; Pereira, P.J.B. Molecular fingerprints for a novel enzyme family in Actinobacteria with glucosamine kinase activity (2019), mBio, 10, e00239-19 .